D-erythronate degradation I (MetaCyc pathway; reactions matched in BKMS-react)

1. 3-dehydro-4-phospho-D-erythronate = glycerone phosphate + CO2
   enzyme: 4-phospho-D-threonate 3-dehydrogenase (EC 1.1.1.408); 4-phospho-D-erythronate 3-dehydrogenase (EC 1.1.1.409); 3-dehydro-4-phosphotetronate decarboxylase (EC 4.1.1.104) [Escherichia coli K-12 otnC]
   note: natural substrates
   ids: MetaCyc RXN-18588,RXN-18589; BRENDA BR52021,BR52024
2. ATP + D-erythronate = ADP + 4-phospho-D-erythronate
   enzyme: D-erythronate 4-kinase (EC 2.7.1.220)
   note: natural substrates
   ids: MetaCyc RXN-18597; BRENDA BR52170
3. 4-phospho-D-erythronate + NAD+ = 3-dehydro-4-phospho-L-threonate + NADH + H+
   enzyme: no enzyme assigned; 4-phospho-D-erythronate 3-dehydrogenase (EC 1.1.1.409)
   note: natural substrates
   ids: MetaCyc RXN-18598; BRENDA BR52023
Gene names in square brackets are Swiss-Prot proteins with that EC number.